Ccnyl1 (MGI:MGI:2138614)
GO-CAM causal activity model. Organism: Mus musculus.

Annotated activities:
- Ccnyl1 acts causally upstream of or within regulation of protein kinase activity (input Cdk16) [direct assay: PMID 26305884]
- Ccnyl1 acts causally upstream of or within regulation of protein phosphorylation [direct assay: PMID 26305884]
- Ccnyl1 acts causally upstream of or within flagellated sperm motility [mutant phenotype: PMID 26305884]
- Ccnyl1 acts causally upstream of or within spermatogenesis [mutant phenotype: PMID 26305884]
- Ccnyl1 has protein binding; input Cdk16 [physical interaction: PMID 26305884]
Other statements:
- Ccnyl1 (located in membrane) [direct assay: PMID 26305884]
- Ccnyl1 (located in plasma membrane) [direct assay: PMID 26590424]